Possible Homo sapiens genes, matched automatically to the figure's text: IFNAR1, IFNLR1, IFNGR1, STAT1, STAT2, IRF9, IRF7

Caption: RV regulation of the IFN amplification pathway. Following infection, RV NSP1 efficiently blocks exogenous IFN-directed phosphorylation of STAT1 at Y701, shown here for the IFNAR1 (1). In the virus-infected cell, RV also mediates the lysosomal degradation of receptors for types I, II, and III IFN by an unknown process (2). Along with IRF3 and IRF5, the viral NSP1 protein also proteasomally degrades IRF9 and IRF7 in the infected cells, which are required for optimal IFN amplification responses (3). In addition, RV can inhibit the nuclear translocation of STAT1-pY701 by an unknown mechanism (4). Remarkably, in addition to these viral effects in infected cells, RV also potently inhibits STAT1 phosphorylation in uninfected bystander cells in response to different types of IFNs (5). The viral and host factors underlying this bystander inhibition of IFNs are unknown.
Paper: The Role of Innate Immunity in Regulating Rotavirus Replication, Pathogenesis, and Host Range Restriction and the Implications for Live Rotaviral Vaccine Development. Adrish Sen, et al. Mucosal Vaccines. 2020 :683-697. PMC7148637, Figure 40.3
Pathway figure: RV regulation of the IFN amplification pathway
